EC 6.2.1.65: salicylate-CoA ligase (BRENDA)
MetaCyc pathways: pseudomonine biosynthesis; pyochelin biosynthesis; salicylate degradation IV; yersiniabactin biosynthesis

Protein:
- Thauera aromatica [Bonting 1996]
- sdgA (Q7X279); Streptomyces sp. WA46 [Ishiyama 2004]

Natural substrates and products:
- (2-hydroxybenzoyl)adenylate + CoA -> AMP + 2-hydroxybenzoyl-CoA; Streptomyces sp. WA46, Thauera aromatica [Ishiyama 2004, Bonting 1996]
- ATP + salicylate + CoA -> AMP + diphosphate + 2-hydroxybenzoyl-CoA; Streptomyces sp. WA46, Thauera aromatica [Ishiyama 2004, Bonting 1996]
- ATP + salicylate -> diphosphate + (2-hydroxybenzoyl)adenylate; Streptomyces sp. WA46, Thauera aromatica [Ishiyama 2004, Bonting 1996]

Substrates and products:
- no substrates: benzoate, 3-hydroxybenzoate, 4-hydroxybenzoate, gentisate, 2-aminobenzoate, salicylamide, salicylaldoxime, and 2-hydroxyphenyl acetate; Streptomyces sp. WA46 [Ishiyama 2004]

Cofactors:
- CoA; Streptomyces sp. WA46 [Ishiyama 2004]

Specific activity:
- 328 µmol/min/mg (overall reaction, pH 7.5, 35°C); Thauera aromatica [Bonting 1996]

Function:
- physiological function (disruption of the SdgA gene blocks salicylate degradation. Cell extracts from Escherichia coli transformants expressing each of the SdgABCDEFGHR genes show that SdgA, SdgC, ATP, CoA, and NADH are necessary to convert salicylate to gentisate. SdgA requires CoA and ATP as cofactors); Streptomyces sp. WA46 [Ishiyama 2004]

Cloning:
- expression in Escherichia coli; Streptomyces sp. WA46 [Ishiyama 2004]

Names used:
- 2-hydroxybenzoate-CoA ligase; Thauera aromatica [Bonting 1996]
- salicylyl-CoA synthase/salicylate adenylyltransferase; Streptomyces sp. WA46 [Ishiyama 2004]
- sdgA; Streptomyces sp. WA46 [Ishiyama 2004]

References:
[Ishiyama 2004] Ishiyama, D.; Vujaklija, D.; Davies, J. Novel pathway of salicylate degradation by Streptomyces sp. strain WA46 (2004), Appl. Environ. Microbiol., 70, 1297-1306 .
[Bonting 1996] Bonting, C.F.; Fuchs, G. Anaerobic metabolism of 2-hydroxybenzoic acid (salicylic acid) by a denitrifying bacterium (1996), Arch. Microbiol., 165, 402-408 .